Reaction: alpha-maltotriose (MNXM1104527) + alpha-D-glucose (MNXM1105027) = alpha-maltotetraose (MNXM1104617) + H2O (WATER)
Mass and charge balanced.

The same reaction in each source database:
- Rhea: D-maltotetraose + H2O = D-maltotriose + alpha-D-glucose
- SABIO-RK: H2O + Maltotetraose = alpha-D-Glucose + Maltotriose

Names: alpha-glucosidase
EC numbers: 3.2.1.20 (alpha-glucosidase)
Source identifiers: Rhea 29631, SABIO-RK 11698
MetaNetX MNXR126407
